# (S)-3-Sulfolactate + NADP+ <=> 3-Sulfopyruvate + NADPH + H+
KEGG reaction R05694

Equation
(S)-3-Sulfolactate + NADP+ <=> 3-Sulfopyruvate + NADPH + H+

Compounds
NADPH (C00005, C21H30N7O17P3)
NADP+ (C00006, C21H29N7O17P3)
H+ (C00080, H)
3-Sulfopyruvate (C05528, C3H4O6S)
(S)-3-Sulfolactate (C11499, C3H6O6S)

Substrate-product pairs
NADPH / NADP+ (RC00001)
3-Sulfopyruvate / (S)-3-Sulfolactate (RC00031)

Comment
see R05693
